FMN regulon
Clostridium hiranonis DSM 13275, RegPrecise 3

Biological process: Riboflavin biosynthesis
Effector: Flavin mononucleotide
Regulator family: RF00050
Regulog: FMN - Clostridiaceae
Regulator type: RNA regulatory element
Size: 5 genes in 2 operons
Method: comparative genomics reconstruction; positions are relative to the first gene's start codon

Regulated operons:
- ribU. Element: GATGTCTTCAGGGCA... at -311 (score 112.6). Genes: ribU (CLOHIR_01113): Substrate-specific component RibU of riboflavin ECF transporter.
- ribD-ribE-ribBA-ribH. Element: ACTATCTTCAGGGCA... at -211 (score 123). Genes: ribD (CLOHIR_00483): Diaminohydroxyphosphoribosylaminopyrimidine deaminase (EC 3.5.4.26) / 5-amino-6-(5-phosphoribosylamino)uracil reductase (EC 1.1.1.193); ribE (CLOHIR_00484): Riboflavin synthase alpha chain (EC 2.5.1.9); ribBA (CLOHIR_00485): 3,4-dihydroxy-2-butanone 4-phosphate synthase / GTP cyclohydrolase II (EC 3.5.4.25); ribH (CLOHIR_00486): 6,7-dimethyl-8-ribityllumazine synthase (EC 2.5.1.9).
